Reaction: neoabietadiene = Neoabietinol
Not balanced or not checked.

The same reaction in each source database:
- KEGG: Neoabietadiene <=> Neoabietinol
- ModelSEED: Neoabietadiene = Neoabietol

Names: R06353
EC numbers: 1.14.13.-
Source identifiers: KEGG R06353, ModelSEED rxn04226
MetaNetX MNXR110173
